L-alanine degradation III

Source: MetaCyc pathway diagram

Identifier: ALANINE-DEG3-PWY

Processes:
1. 2-oxoglutarate + ala <=> pyruvate + glu
   catalysed by: alanine transaminase; AlaB; AlaA; Aat; ALT2; AlaC; alanine aminotransferase (needs or is activated by PLP) (inhibited by Hg2+, hydroxylamine, p-hydroxymercuribenzoate, carboxymethoxylamine); tryptophan aminotransferase [cytoplasm]; ALT1; alanine aminotransferase
